EC 3.4.14.1: dipeptidyl-peptidase I (BRENDA) (part 1 of 3)
Reaction: Release of an N-terminal dipeptide, Xaa-Yaa-/-Zaa-, except when Xaa is Arg or Lys, or Yaa or Zaa is Pro
Class: Hydrolases > Acting on peptide bonds (peptidases) > Dipeptidyl-peptidases and tripeptidyl-peptidases
Synonyms: cathepsin C, dipeptidyl aminopeptidase I, cathepsin J, dipeptidyl transferase, EC 3.4.4.9, dipeptide arylamidase I, DAP I, DPPI, CATC, DPP-I, DPAP1, dipeptidyl peptidase I/cathepsin C, CTSC, DPP I, dipeptidyl peptidase I, hDPPI, Cat C, DDPI, DPAP2, PFL2290w, PBANKA_146070

Protein in Homo sapiens: studied in [Mantle 1991, Popovic 1996, Davies 1974, Cigic 1999, McGuire 1992, McGuire 1993, Murakami 1995, Jans 2004, Meade 2006, Berdowska 2004, Vojdani 2004, de Haar 2006, Hewitt 2004, Ishri 2004, Lautwein 2004, Hsiung 2005, Dabrowska 2005, Altorjay 2005, Schneck 2008, Noack 2008, Latajka 2008, Guay 2009, Li 2009, Kurban 2009]; CTSC (P53634) [Rao 1997, Pham 2004, Legowska 2016, Hamon 2016a, Hamon 2016b, Rebernik 2019]; recombinant [Bondebjerg 2005]
Natural substrates and products in Homo sapiens: enzyme is involved in intracellular degradation of proteins [Rao 1997]; together with other proteases the enzyme plays a major part in degradation of ingested substances after endocytosis and in tissue damage following enzyme release [Davies 1974]; the enzyme plays a requisite role in the post-translational processing and activation of members of the family of granule serine proteases expressed in bone marrow-derived effector cells [McGuire 1993]; ,n high affinity interaction between heparin and prochymase allows the 2 residue propeptide to be cleaved by dipeptidylpeptidase I [Murakami 1995]; cathepsin C is required for granzyme B activation in unstimulated human natural killer cells. However in vitro activation of Papillon-Lefevre syndrome natural killer cells with interleukin-2 restores cytolytic function and granzyme B activity by a cathepsin C-independent mechanism [Meade 2006]; Papillon-Lefèvre syndrome is a rare autosomal recessive disease that involves severe periodontitis and hyperkeratosis of the hand palms and foot soles. Gene analysis of the CTSC gene in two families with Papillon-Lefèvre syndrome demonstrates that in the patients with Papillon-Lefèvre syndrome the absence of cathepsin C activity coincides with absence of activity of the serine proteinases elastase, cathepsin G and proteinase 3 [de Haar 2006]; mutation in the cathepsin C gene are not the cause of all early-onset periodontal disease, and currently there is no evidence for the existence of a class of patients who do not have the full Papillon-Lefevre syndrome disease phenotype, but suffer isolated aggressive periodontitis because they have a low-activity cathepsin C gene variant [Hewitt 2004]; loss of DPPI activity in patients with Papillon-Lefevre syndrome is associated with severe reduction in the activity and stability of neutrophil-derived serine proteases [Pham 2004]; the enzyme may play a role in converting the endogenous beta-MSH(5-22) to more potent peptides that regulate energy homeostasis in the hypothalamus [Hsiung 2005]; cathepsin C has a broad substrate specificity being able to hydrolyse out nearly every possible dipeptide unit, with the exception of those containing basic amino acids (Arg or Lys) at N-terminal position or Pro on either side of the scissile bond [Latajka 2008]
Substrates and products in Homo sapiens: Gly-Arg-4-methylcoumarin 7-amide + H2O -> Gly-Arg + 7-amino-4-methylcoumarin [Mantle 1991]; benzyloxycarbonyl-Phe-Arg-4-methylcoumarin 7-amide + H2O -> ? [Popovic 1996]; Gly-Phe-4-methoxy-2-naphthylamide + H2O -> Gly-Phe + 4-methoxy-2-naphthylamine [Cigic 1999]; Pro-Phe-NH2 + H2O -> Pro-Phe + NH3 [Cigic 1999]; substrates with blocked amino-termini, with Pro at the P1 position, Arg at the P2, or containing only single amino acids are not hydrolyzed [McGuire 1992]; modest preference for peptides with nonpolar residues in the P1 position [McGuire 1992]; Gly-Phe-2-naphthylamide + H2O -> Gly-Phe + 2-naphthylamine [Murakami 1995]; Gly-Tyr(3'NO2)-Gly-Pro-Pro-Lys(epsilon-(2-aminobenzoyl))-Gly + H2O -> Gly-Tyr(3'NO2) + Gly-Pro-Pro-Lys(epsilon-(2-aminobenzoyl))-Gly [Bondebjerg 2005]; L-Ser-L-Tyr-7-amido-4-methylcoumarin + H2O -> L-Ser-L-Tyr + 7-amino-4-methylcoumarin [Schneck 2008]; Gly-L-Arg-7-amido-4-methylcoumarin + H2O -> Gly-L-Arg + 7-amino-4-methylcoumarin [Noack 2008]; (H2N-Abu-Homo-Phe)2-rhodamine + H2O -> ? (assay at pH 5.5, 37°C) [Li 2009]; (H2N-fulleroproline-Homo-Phe)2-rhodamine + H2O -> ? (assay at pH 5.5, 37°C) [Li 2009]; (H2N-Leu-Homo-Phe)2-rhodamine + H2O -> ? (assay at pH 5.5, 37°C) [Li 2009]; (H2N-Leu-Leu)2-rhodamine + H2O -> ? (assay at pH 5.5, 37°C) [Li 2009]; (H2N-Nva-(4-phenyl)Phe)2-rhodamine + H2O -> ? (assay at pH 5.5, 37°C) [Li 2009]; (H2N-Nva-Homo-Phe)2-rhodamine + H2O -> ? (assay at pH 5.5, 37°C) [Li 2009]; (H2N-Pro-Homo-Phe)2-rhodamine + H2O -> ? (assay at pH 5.5, 37°C) [Li 2009]; Gly-Phe-7-amido-4-methylcoumarin + H2O -> Gly-Phe + 7-amino-4-methylcoumarin (assay at pH 5.5, 37°C) [Li 2009]; H2N-Abu-(4-phenyl)Phe-rhodamine-morpholine-4-carboxamide + H2O -> ? (assay at pH 5.5, 37°C) [Li 2009]; H2N-Abu-Homo-Phe-rhodamine-morpholine-4-carboxamide + H2O -> ? (assay at pH 5.5, 37°C) [Li 2009]; H2N-fulleroproline-(3-methyl)Phe-rhodamine-morpholine-4-carboxamide + H2O -> ? (assay at pH 5.5, 37°C) [Li 2009]; H2N-fulleroproline-(4-phenyl)Phe-rhodamine-morpholine-4-carboxamide + H2O -> ? (assay at pH 5.5, 37°C) [Li 2009]; H2N-Leu-(3-methyl)Phe-rhodamine-morpholine-4-carboxamide + H2O -> ? (assay at pH 5.5, 37°C) [Li 2009]; H2N-Nva-(3-methyl)Phe-rhodamine-morpholine-4-carboxamide + H2O -> ? (assay at pH 5.5, 37°C) [Li 2009]; beta-(2-thienyl)Ala-beta-(7-methoxycoumarin-4-yl)Ala-Ser-Gln-Tyr(3-NO2)-NH2 + H2O -> beta-(2-thienyl)Ala-beta-(7-methoxycoumarin-4-yl)Ala + Ser-Gln-Tyr(3-NO2)-NH2 (specific and selective substrate) [Legowska 2016]
Substrates and products in Homo sapiens: beta-(2-thienyl)Ala-beta-(7-methoxycoumarin-4-yl)Ala-Ser-Gly-Tyr(3-NO2)-NH2 + H2O -> beta-(2-thienyl)Ala-beta-(7-methoxycoumarin-4-yl)Ala + Ser-Gly-Tyr(3-NO2)-NH2 (specific and selective substrate) [Legowska 2016]; beta-(2-thienyl)Ala-beta-(7-methoxycoumarin-4-yl)Ala-Ser-Tyr(3-NO2)-NH2 + H2O -> beta-(2-thienyl)Ala-beta-(7-methoxycoumarin-4-yl)Ala + Ser-Tyr(3-NO2)-NH2 [Legowska 2016]; beta-(2-thienyl)Ala-Phe-7-amido-4-methylcoumarin + H2O -> beta-(2-thienyl)Ala-Phe + 7-amino-4-methylcoumarin [Legowska 2016]; Gly-Phe-7-amido-4-methylcoumarin + H2O -> Gly-Phe + 7-amino-4-methylcoumarin [Hamon 2016b]; benzyloxyarbonyl-Gly-L-Pro-L-Arg-7-amido-4-methylcoumarin + H2O -> benzyloxycarbonyl-Gly L-Pro-L-Arg + 7-amino-4-methylcoumarin [Rebernik 2019]; benzyloxycarbonyl-L-Leu-L-Arg-7-amido-4-methylcoumarin + H2O -> benzyloxycarbonyl-L-Leu-L-Arg + 7-amino-4-methylcoumarin [Rebernik 2019]; benzyloxycarbonyl-L-Phe-L-Arg-7-amido-4-methylcoumarin + H2O -> benzyloxycarbonyl-L-Phe-L-Arg + 7-amino-4-methylcoumarin [Rebernik 2019]; t-butyloxycarbonyl-L-Val-L-Leu-L-Lys-7-amido-4-methylcoumarin + H2O -> t-butyloxycarbonyl-L-Val-L-Leu-Lys + 7-amino-4-methylcoumarin [Rebernik 2019]
Metals and ions in Homo sapiens: NaCl (optimal activity between 50 and 200mM NaCl for recombinant truncated cathepsin C. Variant's enzyme activity in the presence of 0.15 mM NaCl is about 55% of optimal activity) [Rebernik 2019]
Inhibitors (-) in Homo sapiens: leupeptin [Mantle 1991]; NEM [Mantle 1991]; p-Hydroxymercuriphenyl sulfonate [Mantle 1991]; Guanidinium chloride (reversible, significantly decreases the Km-value of substrate hydrolysis, without changing the maximal velocity) [Cigic 1999]; 1-(2S-2-aminobutanoyl)-4-(2S-N-(2S-3-(2-naphthyl)propan-2-yl-amide)4-phenylbutan-2-yl-amide)semicarbazide (IC50: 19 nM) [Bondebjerg 2005]; 1-(2S-2-aminobutanoyl)-4-(2S-N-(2S-3-(benzo[b]-thiophen-3-yl)propan-2-yl-amide)4-phenylbutan-2-yl-amide)semicarbazide (IC50: 22 nM) [Bondebjerg 2005]; 1-(2S-2-aminobutanoyl)-4-(2S-N-(2S-3-(indol-3-yl)propan-2-yl-amide)4-phenylbutan-2-yl-amide)semicarbazide (IC50: 21 nM) [Bondebjerg 2005]; 1-(2S-2-aminobutanoyl)-4-(2S-N-(2S-3-(m-fluorophenyl)propan-2-yl-amide)4-phenylbutan-2-yl-amide)semicarbazide (IC50: 31 nM, competitive inhibition, selective for DPP I over other cysteine and serine proteases, noncytotoxic) [Bondebjerg 2005]; 1-(2S-2-aminobutanoyl)-4-(2S-N-(2S-3-(m-methoxyphenyl)propan-2-yl-amide)4-phenylbutan-2-yl-amide)semicarbazide (IC50: 39 nM) [Bondebjerg 2005]; 1-(2S-2-aminobutanoyl)-4-(2S-N-(2S-3-(p-chlorophenyl)propan-2-yl-amide)4-phenylbutan-2-yl-amide)semicarbazide (IC50: 45 nM) [Bondebjerg 2005]; fluoride (fluoride preparations inhibit activity of cathepsin C in saliva) [Dabrowska 2005]; Boc-Gly-DELTA(Z)Phe-AbuPO(OMe)2 [Latajka 2008]; Gly-DELTA(Z)Phe-AlaPO(OEt)2-trifluoroacetic acid [Latajka 2008]; Gly-DELTAZPhe-Gly-DELTAEPhe-Gly [Latajka 2008]; Gly-DELTAZPhe-Gly-DELTAEPhe-Gly-OMe [Latajka 2008]; Gly-DELTAZPhe-Gly-DELTAEPhe-Phe [Latajka 2008]; Gly-DELTAZPhe-Gly-DELTAEPhe-Phe-OMe [Latajka 2008]; (4R)-N-[(1S)-1-cyano-2-phenylethyl]-4-(methylsulfanyl)-4-phenyl-L-prolinamide [Guay 2009]; (4R)-N-[(1S)-1-cyano-2-phenylethyl]-4-fluoro-4-phenyl-L-prolinamide [Guay 2009]; (4S)-4-chloro-N-[(1S)-1-cyano-2-phenylethyl]-L-prolinamide [Guay 2009]; (4S)-N-(1-cyanocyclopropyl)-4-(methylsulfanyl)-L-prolinamide [Guay 2009]; (4S)-N-(1-cyanocyclopropyl)-4-fluoro-L-prolinamide [Guay 2009]; (4S)-N-[(1R,2S)-2-benzyl-1-cyanocyclopropyl]-4-(methylsulfanyl)-L-prolinamide [Guay 2009]; (4S)-N-[(1R,2S)-2-benzyl-1-cyanocyclopropyl]-4-fluoro-L-prolinamide [Guay 2009]; (4S)-N-[(1S)-1-cyano-2-phenylethyl]-4-(ethylsulfanyl)-L-prolinamide [Guay 2009]; (4S)-N-[(1S)-1-cyano-2-phenylethyl]-4-(methylsulfanyl)-L-prolinamide [Guay 2009]; (4S)-N-[(1S)-1-cyano-2-phenylethyl]-4-fluoro-L-prolinamide [Guay 2009]; (4S)-N-[(1S)-1-cyano-2-phenylethyl]-4-methoxy-L-prolinamide [Guay 2009]; (4S)-N-[(1S)-1-cyano-2-phenylethyl]-4-methyl-L-prolinamide [Guay 2009]
Inhibitors (-) in Homo sapiens: (4S)-N-[(1S,2R)-2-benzyl-1-cyanocyclopropyl]-4-(methylsulfanyl)-L-prolinamide [Guay 2009]; (4S)-N-[(1S,2R)-2-benzyl-1-cyanocyclopropyl]-4-fluoro-L-prolinamide [Guay 2009]; (4S)-N-[(1S,2S)-1-cyano-2-phenylcyclopropyl]-4-fluoro-L-prolinamide [Guay 2009]; N-(1-cyano-2,2-dimethylcyclopropyl)-3-thiophen-2-yl-L-alaninamide [Guay 2009]; N-(1-cyano-2-phenylcyclopropyl)-3-thiophen-2-yl-L-alaninamide [Guay 2009]; N-(1-cyanocyclobutyl)-3-thiophen-2-yl-L-alaninamide [Guay 2009]; N-(1-cyanocyclopropyl)-3-thiophen-2-yl-L-alaninamide [Guay 2009]; N-(2-cyanopropan-2-yl)-3-thiophen-2-yl-L-alaninamide [Guay 2009]; N-(cyanomethyl)-3-thiophen-2-yl-L-alaninamide [Guay 2009]; N-[(1R,2R)-1-cyano-2-phenylcyclopropyl]-3-thiophen-2-yl-L-alaninamide [Guay 2009]; N-[(1S)-1-cyano-2,2-dimethylpropyl]-3-thiophen-2-yl-L-alaninamide [Guay 2009]; N-[(1S)-1-cyano-2,2-diphenylethyl]-3-thiophen-2-yl-L-alaninamide [Guay 2009]; N-[(1S)-1-cyano-2-(1H-indol-3-yl)ethyl]-3-thiophen-2-yl-L-alaninamide [Guay 2009]; N-[(1S)-1-cyano-2-(1H-indol-3-yl)ethyl]-L-methioninamide [Guay 2009]; N-[(1S)-1-cyano-2-(1H-indol-3-yl)ethyl]-L-valinamide [Guay 2009]; N-[(1S)-1-cyano-2-(1H-indol-3-yl)ethyl]-S-ethyl-L-cysteinamide [Guay 2009]; N-[(1S)-1-cyano-2-(1H-indol-3-yl)ethyl]-S-ethyl-L-homocysteinamide [Guay 2009]; N-[(1S)-1-cyano-2-(4-fluorophenyl)ethyl]-L-prolinamide [Guay 2009]; N-[(1S)-1-cyano-2-(5-phenylthiophen-2-yl)ethyl]-3-thiophen-2-yl-L-alaninamide [Guay 2009]; N-[(1S)-1-cyano-2-(naphthalen-2-yl)ethyl]-3-thiophen-2-yl-L-alaninamide [Guay 2009]; N-[(1S)-1-cyano-2-cyclohexylethyl]-3-thiophen-2-yl-L-alaninamide [Guay 2009]; N-[(1S)-1-cyano-2-methylpropyl]-3-thiophen-2-yl-L-alaninamide [Guay 2009]; N-[(1S)-1-cyano-2-phenylethyl]-3-thiophen-2-yl-L-alaninamide [Guay 2009]; N-[(1S)-1-cyano-2-phenylethyl]-L-prolinamide [Guay 2009]; N-[(1S)-1-cyano-2-[4-(methylsulfanyl)phenyl]ethyl]-L-prolinamide [Guay 2009]; N-[(1S)-1-cyano-3-phenylpropyl]-3-thiophen-2-yl-L-alaninamide [Guay 2009]; N-[(1S)-2-(1,3-benzothiazol-2-yl)-1-cyanoethyl]-3-thiophen-2-yl-L-alaninamide [Guay 2009]; N-[(1S,2S)-1-cyano-2-phenylcyclopropyl]-3-thiophen-2-yl-L-alaninamide [Guay 2009]; N-[2-(1H-indol-3-yl)ethyl]-L-methioninamide [Guay 2009]; (2S)-2-amino-N-[(1S)-2-(biphenyl-4-yl)-1-cyanoethyl]butanamide [Li 2009]; N-[(1E,3S)-5-phenyl-1-(phenylsulfonyl)pent-1-en-3-yl]-L-norvalinamide [Li 2009]; N2-(morpholin-4-ylcarbonyl)-N-[(1E,3S)-5-phenyl-1-(phenylsulfonyl)pent-1-en-3-yl]-L-leucinamide [Li 2009]
Ki in Homo sapiens: 0.000045 mM for 1-(2S-2-aminobutanoyl)-4-(2S-N-(2S-3-(m-fluorophenyl)propan-2-yl-amide)4-phenylbutan-2-yl-amide)semicarbazide [Bondebjerg 2005]; 0.05 mM for Gly-DELTAZPhe-Gly-DELTAEPhe-Gly (at 37°C in acetate buffer (pH 5) containing NaCl (10 mM)) [Latajka 2008]; 0.122 mM for Gly-DELTAZPhe-Gly-DELTAEPhe-Phe (at 37°C in acetate buffer (pH 5) containing NaCl (10 mM)) [Latajka 2008]; 0.173 mM for Gly-DELTAZPhe-Gly-DELTAEPhe-Gly-OMe (at 37°C in acetate buffer (pH 5) containing NaCl (10 mM)) [Latajka 2008]; 0.324 mM for Gly-DELTAZPhe-Gly-DELTAEPhe-Phe-OMe (at 37°C in acetate buffer (pH 5) containing NaCl (10 mM)) [Latajka 2008]; 0.681 mM for tert-butyloxycarbonyl-Gly-DELTA(Z)Phe-AbuPO(OMe)2 (at 37°C in acetate buffer (pH 5) containing NaCl (10 mM)) [Latajka 2008]; 1.563 mM for Gly-DELTA(Z)Phe-AlaPO(OEt)2-trifluoroacetic acid (at 37°C in acetate buffer (pH 5) containing NaCl (10 mM)) [Latajka 2008]; 0.0000002 mM for N-[(1E,3S)-5-phenyl-1-(phenylsulfonyl)pent-1-en-3-yl]-L-norvalinamide [Li 2009]; 0.0000015 mM for (2S)-2-amino-N-[(1S)-2-(biphenyl-4-yl)-1-cyanoethyl]butanamide [Li 2009]; 0.0018 mM for N2-(morpholin-4-ylcarbonyl)-N-[(1E,3S)-5-phenyl-1-(phenylsulfonyl)pent-1-en-3-yl]-L-leucinamide [Li 2009]
IC50 in Homo sapiens: 0.000019 mM for 1-(2S-2-aminobutanoyl)-4-(2S-N-(2S-3-(2-naphthyl)propan-2-yl-amide)4-phenylbutan-2-yl-amide)semicarbazide (IC50: 19 nM) [Bondebjerg 2005]; 0.000021 mM for 1-(2S-2-aminobutanoyl)-4-(2S-N-(2S-3-(indol-3-yl)propan-2-yl-amide)4-phenylbutan-2-yl-amide)semicarbazide (IC50: 21 nM) [Bondebjerg 2005]; 0.000022 mM for 1-(2S-2-aminobutanoyl)-4-(2S-N-(2S-3-(benzo[b]-thiophen-3-yl)propan-2-yl-amide)4-phenylbutan-2-yl-amide)semicarbazide (IC50: 22 nM) [Bondebjerg 2005]; 0.000031 mM for 1-(2S-2-aminobutanoyl)-4-(2S-N-(2S-3-(m-fluorophenyl)propan-2-yl-amide)4-phenylbutan-2-yl-amide)semicarbazide (IC50: 31 nM, competitive inhibition, selective for DPP I over other cysteine and serine proteases, noncytotoxic) [Bondebjerg 2005]; 0.000039 mM for 1-(2S-2-aminobutanoyl)-4-(2S-N-(2S-3-(m-methoxyphenyl)propan-2-yl-amide)4-phenylbutan-2-yl-amide)semicarbazide (IC50: 39 nM) [Bondebjerg 2005]; 0.000045 mM for 1-(2S-2-aminobutanoyl)-4-(2S-N-(2S-3-(p-chlorophenyl)propan-2-yl-amide)4-phenylbutan-2-yl-amide)semicarbazide (IC50: 45 nM) [Bondebjerg 2005]; for N-[(1S)-1-cyano-2,2-dimethylpropyl]-3-thiophen-2-yl-L-alaninamide (value above 0.003 mM) [Guay 2009]; for N-[(1S)-1-cyano-2-(4-fluorophenyl)ethyl]-L-prolinamide (value above 0.01 mM) [Guay 2009]; 0.0000003 mM for N-[(1S)-1-cyano-2-(5-phenylthiophen-2-yl)ethyl]-3-thiophen-2-yl-L-alaninamide [Guay 2009]; 0.0000007 mM for N-[(1S)-2-(1,3-benzothiazol-2-yl)-1-cyanoethyl]-3-thiophen-2-yl-L-alaninamide [Guay 2009]; 0.0000009 mM for N-[(1S)-1-cyano-2-phenylethyl]-3-thiophen-2-yl-L-alaninamide [Guay 2009]; 0.000001 mM for N-[(1S)-1-cyano-2-(naphthalen-2-yl)ethyl]-3-thiophen-2-yl-L-alaninamide [Guay 2009]; 0.0000017 mM for (4R)-N-[(1S)-1-cyano-2-phenylethyl]-4-(methylsulfanyl)-4-phenyl-L-prolinamide [Guay 2009]; 0.0000038 mM for N-[(1S)-1-cyano-2,2-diphenylethyl]-3-thiophen-2-yl-L-alaninamide [Guay 2009]; 0.0000051 mM for N-[(1S)-1-cyano-2-cyclohexylethyl]-3-thiophen-2-yl-L-alaninamide [Guay 2009]; 0.0000058 mM for N-[(1S)-1-cyano-2-(1H-indol-3-yl)ethyl]-3-thiophen-2-yl-L-alaninamide [Guay 2009]; 0.0000082 mM for (4R)-N-[(1S)-1-cyano-2-phenylethyl]-4-fluoro-4-phenyl-L-prolinamide [Guay 2009]; 0.000011 mM for N-[(1S)-1-cyano-3-phenylpropyl]-3-thiophen-2-yl-L-alaninamide [Guay 2009]; 0.000012 mM for N-(1-cyanocyclopropyl)-3-thiophen-2-yl-L-alaninamide [Guay 2009]; 0.000014 mM for N-[(1R,2R)-1-cyano-2-phenylcyclopropyl]-3-thiophen-2-yl-L-alaninamide [Guay 2009]; 0.000017 mM for N-(cyanomethyl)-3-thiophen-2-yl-L-alaninamide [Guay 2009]
IC50 in Homo sapiens: 0.000017 mM for N-[(1S,2S)-1-cyano-2-phenylcyclopropyl]-3-thiophen-2-yl-L-alaninamide [Guay 2009]; 0.000029 mM for (4S)-N-[(1S)-1-cyano-2-phenylethyl]-4-(methylsulfanyl)-L-prolinamide [Guay 2009]; 0.000063 mM for N-(1-cyano-2,2-dimethylcyclopropyl)-3-thiophen-2-yl-L-alaninamide [Guay 2009]; 0.000067 mM for (4S)-N-[(1S,2R)-2-benzyl-1-cyanocyclopropyl]-4-(methylsulfanyl)-L-prolinamide [Guay 2009]; 0.000133 mM for (4S)-N-[(1S)-1-cyano-2-phenylethyl]-4-fluoro-L-prolinamide [Guay 2009]; 0.000192 mM for (4S)-N-[(1R,2S)-2-benzyl-1-cyanocyclopropyl]-4-(methylsulfanyl)-L-prolinamide [Guay 2009]; 0.0002 mM for N-[(1S)-1-cyano-2-(1H-indol-3-yl)ethyl]-L-methioninamide [Guay 2009]; 0.000215 mM for N-[(1S)-1-cyano-2-methylpropyl]-3-thiophen-2-yl-L-alaninamide [Guay 2009]; 0.00025 mM for (4S)-N-[(1S,2R)-2-benzyl-1-cyanocyclopropyl]-4-fluoro-L-prolinamide [Guay 2009]; 0.000271 mM for (4S)-N-[(1S)-1-cyano-2-phenylethyl]-4-(ethylsulfanyl)-L-prolinamide [Guay 2009]; 0.00033 mM for N-[(1S)-1-cyano-2-(1H-indol-3-yl)ethyl]-L-valinamide [Guay 2009]; 0.000336 mM for (4S)-N-(1-cyanocyclopropyl)-4-(methylsulfanyl)-L-prolinamide [Guay 2009]; 0.000495 mM for (4S)-4-chloro-N-[(1S)-1-cyano-2-phenylethyl]-L-prolinamide [Guay 2009]; 0.000523 mM for (4S)-N-[(1R,2S)-2-benzyl-1-cyanocyclopropyl]-4-fluoro-L-prolinamide [Guay 2009]; 0.00063 mM for N-[(1S)-1-cyano-2-(1H-indol-3-yl)ethyl]-S-ethyl-L-cysteinamide [Guay 2009]; 0.00088 mM for (4S)-N-(1-cyanocyclopropyl)-4-fluoro-L-prolinamide [Guay 2009]; 0.001081 mM for (4S)-N-[(1S)-1-cyano-2-phenylethyl]-4-methoxy-L-prolinamide [Guay 2009]; 0.00123 mM for N-(1-cyano-2-phenylcyclopropyl)-3-thiophen-2-yl-L-alaninamide [Guay 2009]; 0.001419 mM for N-(2-cyanopropan-2-yl)-3-thiophen-2-yl-L-alaninamide [Guay 2009]; 0.00158 mM for N-[(1S)-1-cyano-2-(1H-indol-3-yl)ethyl]-S-ethyl-L-homocysteinamide [Guay 2009]; 0.001832 mM for N-(1-cyanocyclobutyl)-3-thiophen-2-yl-L-alaninamide [Guay 2009]; 0.002193 mM for (4S)-N-[(1S,2S)-1-cyano-2-phenylcyclopropyl]-4-fluoro-L-prolinamide [Guay 2009]; 0.002502 mM for (4S)-N-[(1S)-1-cyano-2-phenylethyl]-4-methyl-L-prolinamide [Guay 2009]; 0.002545 mM for N-[(1S)-1-cyano-2-[4-(methylsulfanyl)phenyl]ethyl]-L-prolinamide [Guay 2009]; 0.004806 mM for N-[(1S)-1-cyano-2-phenylethyl]-L-prolinamide [Guay 2009]; 0.011 mM for N-[2-(1H-indol-3-yl)ethyl]-L-methioninamide [Guay 2009]; 0.0001 mM for N-[(1E,3S)-5-phenyl-1-(phenylsulfonyl)pent-1-en-3-yl]-L-norvalinamide [Li 2009]; 0.004 mM for N2-(morpholin-4-ylcarbonyl)-N-[(1E,3S)-5-phenyl-1-(phenylsulfonyl)pent-1-en-3-yl]-L-leucinamide [Li 2009]
IC50 in Homo sapiens: 0.01 mM for (2S)-2-amino-N-[(1S)-2-(biphenyl-4-yl)-1-cyanoethyl]butanamide [Li 2009]
KM in Homo sapiens: 6.4 mM for L-Ser-L-Tyr-7-amido-4-methylcoumarin (in D2O, pH 5.6, at 21°C) [Schneck 2008]; 17 mM for L-Ser-L-Tyr-7-amido-4-methylcoumarin (in H2O, pH 5.6, at 21°C) [Schneck 2008]; 0.0022 mM for beta-(2-thienyl)Ala-beta-(7-methoxycoumarin-4-yl)Ala-Ser-Gly-Tyr(3-NO2)-NH2 (pH 6.0, 37°C) [Legowska 2016]; 0.003 mM for beta-(2-thienyl)Ala-Phe-7-amido-4-methylcoumarin (pH 5.0, 37°C) [Legowska 2016]; 0.0032 mM for beta-(2-thienyl)Ala-beta-(7-methoxycoumarin-4-yl)Ala-Ser-Tyr(3-NO2)-NH2 (pH 6.0, 37°C) [Legowska 2016]; 0.0032 mM for beta-(2-thienyl)Ala-beta-(7-methoxycoumarin-4-yl)Ala-Ser-Gly-Tyr(3-NO2)-NH2 (pH 5.0, 37°C) [Legowska 2016]; 0.0034 mM for beta-(2-thienyl)Ala-beta-(7-methoxycoumarin-4-yl)Ala-Ser-Gln-Tyr(3-NO2)-NH2 (pH 6.0, 37°C) [Legowska 2016]; 0.0036 mM for beta-(2-thienyl)Ala-Phe-7-amido-4-methylcoumarin (pH 6.0, 37°C) [Legowska 2016]; 0.0052 mM for beta-(2-thienyl)Ala-beta-(7-methoxycoumarin-4-yl)Ala-Ser-Tyr(3-NO2)-NH2 (pH 5.0, 37°C) [Legowska 2016]; 0.0052 mM for beta-(2-thienyl)Ala-beta-(7-methoxycoumarin-4-yl)Ala-Ser-Gln-Tyr(3-NO2)-NH2 (pH 5.0, 37°C) [Legowska 2016]; 0.0023 mM for benzyloxycarbonyl-L-Leu-L-Arg-7-amido-4-methylcoumarin (recombinant truncated cathepsin C, pH 5.5, 25°C) [Rebernik 2019]; 0.0028 mM for t-butyloxycarbonyl-L-Val-L-Leu-L-Lys-7-amido-4-methylcoumarin (recombinant truncated cathepsin C, pH 5.5, 25°C) [Rebernik 2019]; 0.0065 mM for benzyloxycarbonyl-L-Phe-L-Arg-7-amido-4-methylcoumarin (recombinant truncated cathepsin C, pH 5.5, 25°C) [Rebernik 2019]; 0.028 mM for benzyloxyarbonyl-Gly-L-Pro-L-Arg-7-amido-4-methylcoumarin (recombinant truncated cathepsin C, pH 5.5, 25°C) [Rebernik 2019]
kcat in Homo sapiens: 1.83 s-1 for beta-(2-thienyl)Ala-beta-(7-methoxycoumarin-4-yl)Ala-Ser-Tyr(3-NO2)-NH2 (pH 6.0, 37°C) [Legowska 2016]; 2.07 s-1 for beta-(2-thienyl)Ala-Phe-7-amido-4-methylcoumarin (pH 5.0, 37°C) [Legowska 2016]; 2.51 s-1 for beta-(2-thienyl)Ala-beta-(7-methoxycoumarin-4-yl)Ala-Ser-Tyr(3-NO2)-NH2 (pH 5.0, 37°C) [Legowska 2016]; 3.45 s-1 for beta-(2-thienyl)Ala-beta-(7-methoxycoumarin-4-yl)Ala-Ser-Gly-Tyr(3-NO2)-NH2 (pH 6.0, 37°C) [Legowska 2016]; 3.5 s-1 for beta-(2-thienyl)Ala-Phe-7-amido-4-methylcoumarin (pH 6.0, 37°C) [Legowska 2016]; 4.29 s-1 for beta-(2-thienyl)Ala-beta-(7-methoxycoumarin-4-yl)Ala-Ser-Gly-Tyr(3-NO2)-NH2 (pH 5.0, 37°C) [Legowska 2016]; 5.45 s-1 for beta-(2-thienyl)Ala-beta-(7-methoxycoumarin-4-yl)Ala-Ser-Gln-Tyr(3-NO2)-NH2 (pH 6.0, 37°C) [Legowska 2016]; 6.19 s-1 for beta-(2-thienyl)Ala-beta-(7-methoxycoumarin-4-yl)Ala-Ser-Gln-Tyr(3-NO2)-NH2 (pH 5.0, 37°C) [Legowska 2016]; 0.13 s-1 for benzyloxyarbonyl-Gly-L-Pro-L-Arg-7-amido-4-methylcoumarin (recombinant truncated cathepsin C, pH 5.5, 25°C) [Rebernik 2019]; 0.16 s-1 for t-butyloxycarbonyl-L-Val-L-Leu-L-Lys-7-amido-4-methylcoumarin (recombinant truncated cathepsin C, pH 5.5, 25°C) [Rebernik 2019]; 0.18 s-1 for benzyloxycarbonyl-L-Leu-L-Arg-7-amido-4-methylcoumarin (recombinant truncated cathepsin C, pH 5.5, 25°C) [Rebernik 2019]; 0.23 s-1 for benzyloxycarbonyl-L-Phe-L-Arg-7-amido-4-methylcoumarin (recombinant truncated cathepsin C, pH 5.5, 25°C) [Rebernik 2019]
kcat/KM in Homo sapiens: 491 mM-1 s-1 for beta-(2-thienyl)Ala-beta-(7-methoxycoumarin-4-yl)Ala-Ser-Tyr(3-NO2)-NH2 (pH 5.0, 37°C) [Legowska 2016]; 560 mM-1 s-1 for beta-(2-thienyl)Ala-beta-(7-methoxycoumarin-4-yl)Ala-Ser-Tyr(3-NO2)-NH2 (pH 6.0, 37°C) [Legowska 2016]; 684 mM-1 s-1 for beta-(2-thienyl)Ala-Phe-7-amido-4-methylcoumarin (pH 5.0, 37°C) [Legowska 2016]; 964 mM-1 s-1 for beta-(2-thienyl)Ala-Phe-7-amido-4-methylcoumarin (pH 6.0, 37°C) [Legowska 2016]; 1180 mM-1 s-1 for beta-(2-thienyl)Ala-beta-(7-methoxycoumarin-4-yl)Ala-Ser-Gln-Tyr(3-NO2)-NH2 (pH 5.0, 37°C) [Legowska 2016]; 1340 mM-1 s-1 for beta-(2-thienyl)Ala-beta-(7-methoxycoumarin-4-yl)Ala-Ser-Gly-Tyr(3-NO2)-NH2 (pH 5.0, 37°C) [Legowska 2016]; 1560 mM-1 s-1 for beta-(2-thienyl)Ala-beta-(7-methoxycoumarin-4-yl)Ala-Ser-Gly-Tyr(3-NO2)-NH2 (pH 6.0, 37°C) [Legowska 2016]; 1660 mM-1 s-1 for beta-(2-thienyl)Ala-beta-(7-methoxycoumarin-4-yl)Ala-Ser-Gln-Tyr(3-NO2)-NH2 (pH 6.0, 37°C) [Legowska 2016]; 4.6 mM-1 s-1 for benzyloxyarbonyl-Gly-L-Pro-L-Arg-7-amido-4-methylcoumarin (recombinant truncated cathepsin C, pH 5.5, 25°C) [Rebernik 2019]; 35 mM-1 s-1 for benzyloxycarbonyl-L-Phe-L-Arg-7-amido-4-methylcoumarin (recombinant truncated cathepsin C, pH 5.5, 25°C) [Rebernik 2019]; 57 mM-1 s-1 for t-butyloxycarbonyl-L-Val-L-Leu-L-Lys-7-amido-4-methylcoumarin (recombinant truncated cathepsin C, pH 5.5, 25°C) [Rebernik 2019]; 78 mM-1 s-1 for benzyloxycarbonyl-L-Leu-L-Arg-7-amido-4-methylcoumarin (recombinant truncated cathepsin C, pH 5.5, 25°C) [Rebernik 2019]
Function in Homo sapiens: malfunction (mutations in the cathepsin C gene result in an autosomal recessive disorder, Papillon-Lefevre syndrome) [Kurban 2009]; physiological function (the maturation of proCatC obeys a multistep mechanism that can be entirely managed by CatS in neutrophilic precursor cells. CatS inhibition by a cell-permeable inhibitor abrogates the release of the heavy and light chains from proCatC and blocks 80% of CatC activity. Under these conditions, the activity of neutrophil serine proteases is not abolished in precursor cell cultures) [Hamon 2016b]; physiological function (a recombinant form of cathepsin C lacking its exclusion domain is a monomer with endoprotease activity and affinity for hydrophobic residues such as Phe, Leu or Pro, but not Val, in the P2 position. As opposed to cathepsin C, it does not require chloride ions for its activity. Recombinant truncated cathepsin C has elastolytic and gelatinolytic activity comparable to other cysteine cathepsins) [Rebernik 2019]
Localisation in Homo sapiens: lysosome [Rao 1997, Cigic 1999, Jans 2004, Schneck 2008, Guay 2009]; endosome (in B-lymphoblastoid cells cathepsin is distrubuted between late endosomes and lysosomes) [Lautwein 2004]; lysosome (in B-lymphoblastoid cells cathepsin is distrubuted between late endosomes and lysosomes) [Lautwein 2004]; cytoplasm (HL-60 cells and differentiated neutrophil-like cells show active CatC in cytoplasmic granules) [Hamon 2016b]; Golgi apparatus (mainly located in the Golgi of granule-free undifferentiated PLB-985 cells) [Hamon 2016b]
Source tissue in Homo sapiens: kidney [Mantle 1991, Popovic 1996, Cigic 1999]; leukocyte (from peripheral blood) [Davies 1974]; cytotoxic T-cell (high activity) [McGuire 1992]; marrow cell (high activity) [McGuire 1992]; spleen [McGuire 1992, Berdowska 2004]; cell culture [McGuire 1993]; culture medium (very low cathepsin C activity in culture medium of untreated keratinocytes, suggesting that the constitutive exocytosis of lysosomes is weak in keratinocytes. Treatment with 0.03 mM ionomycin for 50 min induces the release of about 20% of cathepsin C activity. Incubation of keratinocytes for 30 min with 1 mM calcium and 0.01 mM ionomycin causes a significant release of cathepsin C activity) [Jans 2004]; keratinocyte [Jans 2004]; natural killer cell [Meade 2006]; kidney (decrease of enzyme activity in kidney cancer) [Berdowska 2004]; kidney tumor cell (decrease in enzyme activity compared to normal kidney) [Berdowska 2004]; lung [Berdowska 2004, Hamon 2016b]; placenta [Berdowska 2004]; T-lymphocyte (cytotoxic) [Berdowska 2004]; almost similar level of IgG, IgM, and IgA antibodies to DPP I and CD13 in patients with mixed connective tissue disease and autism, but not in controls [Vojdani 2004]; dendritic cell (cathepsin C activity in monocyte derived dendritic cells (ex vivo) decreases dramatically as they mature) [Ishri 2004]; neutrophil (of peripheral blood. DPPI deficiency in patients with Papillon-Lefevre syndrome) [Pham 2004]; B-lymphoblastoid cell [Lautwein 2004]; saliva [Dabrowska 2005]; esophageal mucosa [Altorjay 2005]; esophageal squamous cell carcinoma cell (activity of dipeptidyl-peptidase I increases significantly as compared to the normal esophageal mucosa) [Altorjay 2005]; gastric adenocarcinoma cell (activity of dipeptidyl-peptidase I increases significantly as compared to the normal gastric mucosa) [Altorjay 2005]; gastric mucosa (activity of dipeptidyl-peptidase I increases significantly as compared to the normal gastric mucosa) [Altorjay 2005]; leukocyte [Noack 2008]; B-lymphoblastoid cell line [Li 2009]; peripheral blood [Kurban 2009]; commercial preparation [Legowska 2016]; HL-60 cell [Hamon 2016b]; PLB-985 cell [Hamon 2016b]
Post-translational modification in Homo sapiens: side-chain modification (glycoprotein) [McGuire 1992]
Variants in Homo sapiens: R272P (missense mutation found in patients affected with classical features of Papillon-Lefevre syndrome) [Kurban 2009]; a recombinant form of cathepsin C lacking its exclusion domain is a monomer with endoprotease activity and affinity for hydrophobic residues such as Phe, Leu or Pro, but not Val, in the P2 position [Rebernik 2019]
Subunits in Homo sapiens: x * 55000, SDS-PAGE with prior reduction [Popovic 1996]; x * 200000, SDS-PAGE without reduction [Popovic 1996]; x * 24000, SDS-PAGE [McGuire 1992]
Molecular weight in Homo sapiens: 210000 Da [Mantle 1991]; 55000 Da (x * 55000, SDS-PAGE with prior reduction) [Popovic 1996]; 200000 Da (x * 200000, SDS-PAGE without reduction) [Popovic 1996]; 24000 Da (x * 24000, SDS-PAGE) [McGuire 1992]; 200000 Da (gel filtration) [McGuire 1992]
pH optimum in Homo sapiens: 6 [Mantle 1991]; 5.5 (assay at) [Li 2009]
pH range in Homo sapiens: 4-7.5 (50% of maximal activity at pH 4.0 and at pH 7.5) [Mantle 1991]
Temperature optimum in Homo sapiens: 37 °C (assay at) [Li 2009]
Storage in Homo sapiens: 4°C, stable for months [McGuire 1992]
Crystal structure in Homo sapiens: molecular docking of substrate beta-(2-thienyl)Ala-beta-(7-methoxycoumarin-4-yl)Ala-Ser-Gly-Tyr(3-NO2). The interactions between the amino-terminal group of the substrate and the Asp1 and Gly277 of Cat C are responsible for the substrate N-terminus docking and are crucial for proteolytic activity [Legowska 2016]
Cloning in Homo sapiens: expressed in CHO cells [Schneck 2008]; expression in Escherichia coli [Rebernik 2019]
Purification in Homo sapiens: protein A affinity chromatography and Superdex 200 gel filtration [Schneck 2008]

References:
[Mantle 1991] Mantle, D. Characterization of dipeptidyl and tripeptidyl aminopeptidases in human kidney soluble fraction (1991), Clin. Chim. Acta, 196, 135-142.
[Popovic 1996] Popovic, T.; Puizdar, V.; Ritonja, A.; Brzin, J. Simultaneous isolation of human kidney cathepsins B, H, L and C and their characterisation (1996), J. Chromatogr., 681, 251-262.
[Rao 1997] Rao, N.V.; Rao, G.V.; Hoidal, J.R. Human dipeptidyl-peptidase I. Gene characterization, localization, and expression (1997), J. Biol. Chem., 272, 10260-10265.
[Davies 1974] Davies, P.; Allison, A.C.; Hylton, W.J. The identification, properties and subcellular distribution of cathepsins B1 and C (dipeptidyl aminopeptidase 1) in human peripheral-blood leucocytes (1974), Biochem. Soc. Trans., 2, 432-434.
[Cigic 1999] Cigic, B.; Pain, R.H. Competitive inhibition of cathepsin C by guanidinium ions and reexamination of substrate inhibition (1999), Biochem. Biophys. Res. Commun., 258, 6-10.
[McGuire 1992] McGuire, M.J.; Lipsky, P.E.; Thiele, D.L. Purification and characterization of dipeptidyl peptidase I from human spleen (1992), Arch. Biochem. Biophys., 295, 280-288.
[McGuire 1993] McGuire, M.J.; Lipsky, P.E.; Thiele, D.L. Generation of active myeloid and lymphoid granule serine proteases requires processing by the granule thiol protease dipeptidyl peptidase I (1993), J. Biol. Chem., 268, 2458-2567.
[Murakami 1995] Murakami, M.; Karnik, S.S.; Husain, A. Human prochymase activation. A novel role for heparin in zymogen processing (1995), J. Biol. Chem., 270, 2218-2223.
[Jans 2004] Jans, R.; Sartor, M.; Jadot, M.; Poumay, Y. Calcium entry into keratinocytes induces exocytosis of lysosomes (2004), Arch. Dermatol. Res., 296, 30-41.
[Bondebjerg 2005] Bondebjerg, J.; Fuglsang, H.; Valeur, K.R.; Kaznelson, D.W.; Hansen, J.A.; Pedersen, R.O.; Krogh, B.O.; Jensen, B.S.; Lauritzen, C.; Petersen, G.; Pedersen, J.; Naerum, L. Novel semicarbazide-derived inhibitors of human dipeptidyl peptidase I (hDPPI) (2005), Bioorg. Med. Chem., 13, 4408-4424.
[Meade 2006] Meade, J.L.; de Wynter, E.A.; Brett, P.; Sharif, S.M.; Woods, C.G.; Markham, A.F.; Cook, G.P. A family with Papillon-Lefevre syndrome reveals a requirement for cathepsin C in granzyme B activation and NK cell cytolytic activity (2006), Blood, 107, 3665-3668.
[Berdowska 2004] Berdowska, I. Cysteine proteases as disease markers (2004), Clin. Chim. Acta, 342, 41-69.
[Vojdani 2004] Vojdani, A.; Bazargan, M.; Vojdani, E.; Samadi, J.; Nourian, A.A.; Eghbalieh, N.; Cooper, E.L. Heat shock protein and gliadin peptide promote development of peptidase antibodies in children with autism and patients with autoimmune disease (2004), Clin. Diagn. Lab. Immunol., 11, 515-524.
[de Haar 2006] de Haar, S.F.; Tigchelaar-Gutter, W.; Everts, V.; Beertsen, W. Structure of the periodontium in cathepsin C-deficient mice (2006), Eur. J. Oral Sci., 114, 171-173.
[Hewitt 2004] Hewitt, C.; McCormick, D.; Linden, G.; Turk, D.; Stern, I.; Wallace, I.; Southern, L.; Zhang, L.; Howard, R.; Bullon, P.; Wong, M.; Widmer, R.; Gaffar, K.A.; Awawdeh, L.; Briggs, J.; Yaghmai, R.; Jabs, E.W.; Hoeger, P.; Bleck, O.; Ruediger, S.G.; Petersilka, G.; Battino, M.; Brett, P.; Hattab, F.; Al-Hamed, M.; Sloan, P.; Toomes, C.; Dixon, M.; James, J.; Read, A.P.; Thakker, N. The role of cathepsin C in Papillon-Lefevre syndrome, prepubertal periodontitis, and aggressive periodontitis (2004), Hum. Mutat., 23, 222-228.
[Ishri 2004] Ishri, R.K.; Menzies, S.; Hersey, P.; Halliday, G.M. Rapid downregulation of antigen processing enzymes in ex vivo generated human monocyte derived dendritic cells occur endogenously in extended cultures (2004), Immunol. Cell Biol., 82, 239-246.
[Pham 2004] Pham, C.T.; Ivanovich, J.L.; Raptis, S.Z.; Zehnbauer, B.; Ley, T.J. Papillon-Lefevre syndrome: correlating the molecular, cellular, and clinical consequences of cathepsin C/dipeptidyl peptidase I deficiency in humans (2004), J. Immunol., 173, 7277-7281.
[Lautwein 2004] Lautwein, A.; Kraus, M.; Reich, M.; Burster, T.; Brandenburg, J.; Overkleeft, H.S.; Schwarz, G.; Kammer, W.; Weber, E.; Kalbacher, H.; Nordheim, A.; Driessen, C. Human B lymphoblastoid cells contain distinct patterns of cathepsin activity in endocytic compartments and regulate MHC class II transport in a cathepsin S-independent manner (2004), J. Leukocyte Biol., 75, 844-855.
[Hsiung 2005] Hsiung, H.M.; Smiley, D.L.; Zhang, X.y.; Zhang, L.; Yan, L.Z.; Craft, L.; heiman, M.L.; Smith, D.P. Potent peptide agonists for human melanocortin 3 and 4 receptors derived from enzymatic cleavages of human beta-MSH(5-22) by dipeptidyl peptidase I and dipeptidyl peptidase IV (2005), Peptides, 26, 1988-1996.
[Dabrowska 2005] Dabrowska, E.; Letko, M.; Roszkowska-Jakimiec, W.; Letko, R.; Jamiolkowski, J. Effect of fluoride preparations on the activity of human salivary cathepsin C (2005), Rocz. Akad. Med. Bialymst., 50, 160-162.
[Altorjay 2005] Altorjay, A.; Paal, B.; Sohar, N.; Kiss, J.; Szanto, I.; Sohar, I. Significance and prognostic value of lysosomal enzyme activities measured in surgically operated adenocarcinomas of the gastroesophageal junction and squamous cell carcinomas of the lower third of esophagus (2005), World J. Gastroenterol., 11, 5751-5756.
[Schneck 2008] Schneck, J.L.; Villa, J.P.; McDevitt, P.; McQueney, M.S.; Thrall, S.H.; Meek, T.D. Chemical mechanism of a cysteine protease, cathepsin C, as revealed by integration of both steady-state and pre-steady-state solvent kinetic isotope effects (2008), Biochemistry, 47, 8697-8710.
[Noack 2008] Noack, B.; Goergens, H.; Hempel, U.; Fanghaenel, J.; Hoffmann, T.; Ziegler, A.; Schackert, H.K. Cathepsin C gene variants in aggressive periodontitis (2008), J. Dent. Res., 87, 958-963.
[Latajka 2008] Latajka, R.; Jewginski, M.; Makowski, M.; Pawe?czak, M.; Huber, T.; Sewald, N.; Kafarski, P. Pentapeptides containing two dehydrophenylalanine residues-synthesis, structural studies and evaluation of their activity towards cathepsin C (2008), J. Pept. Sci., 14, 1084-1095.
[Guay 2009] Guay, D.; Beaulieu, C.; Truchon, J.F.; Jagadeeswar Reddy, T.; Zamboni, R.; Bayly, C.I.; Methot, N.; Rubin, J.; Ethier, D.; David Percival, M. Design and synthesis of dipeptidyl nitriles as potent, selective, and reversible inhibitors of cathepsin C (2009), Bioorg. Med. Chem. Lett., 19, 5392-5396.
[Li 2009] Li, J.; Petrassi, H.; Tumanut, C.; Masick, B.; Trussell, C.; Harris, J. Substrate optimization for monitoring cathepsin C activity in live cells (2009), Bioorg. Med. Chem., 17, 1064-1070.
[Kurban 2009] Kurban, M.; Wajid, M.; Shimomura, Y.; Bahhady, R.; Kibbi, A.G.; Christiano, A.M. Evidence for a founder mutation in the cathepsin C gene in three families with Papillon-Lefevre syndrome (2009), Dermatology, 219, 289-294.
[Legowska 2016] Legowska, M.; Hamon, Y.; Wojtysiak, A.; Grzywa, R.; Sie?czyk, M.; Burster, T.; Korkmaz, B.; Lesner, A. Development of the first internally-quenched fluorescent substrates of human cathepsin C The application in the enzyme detection in biological samples (2016), Arch. Biochem. Biophys., 612, 91-102 .
[Hamon 2016a] Hamon, Y.; Legowska, M.; Fergelot, P.; Dallet-Choisy, S.; Newell, L.; Vanderlynden, L.; Kord Valeshabad, A.; Acrich, K.; Kord, H.; Charalampos, T.; Morice-Picard, F.; Surplice, I.; Zoidakis, J.; David, K.; Vlahou, A.; Ragunatha, S.; Nagy, N.; Farkas, K.; Szell, M.; Goizet, C.; Schacher, B.; Battino, M. Analysis of urinary cathepsin C for diagnosing Papillon-Lefevre syndrome (2016), FEBS J., 283, 498-509 .
[Hamon 2016b] Hamon, Y.; Legowska, M.; Herve, V.; Dallet-Choisy, S.; Marchand-Adam, S.; Vanderlynden, L.; Demonte, M.; Williams, R.; Scott, C.J.; Si-Tahar, M.; Heuze-Vourch, N.; Lalmanach, G.; Jenne, D.E.; Lesner, A.; Gauthier, F.; Korkmaz, B. Neutrophilic cathepsin C is maturated by a multistep proteolytic process and secreted by activated cells during inflammatory lung diseases (2016), J. Biol. Chem., 291, 8486-8499 .
[Rebernik 2019] Rebernik, M.; Lenarcic, B.; Novinec, M. The catalytic domain of cathepsin C (dipeptidyl-peptidase I) alone is a fully functional endoprotease (2019), Protein Expr. Purif., 157, 21-27 .